isotocin
Homo sapiens, Comparative Toxicogenomics Database, MeSH C008215

Isotocin results in increased activity of protein:
- CFTR (PMID 15685210)
